Organism: Azotobacter vinelandii (strain DJ / ATCC BAA-1303)

Sub-pathway: pyridoxine 5'-phosphate from D-erythrose 4-phosphate
Step 2 of 5: Erythronate-4-phosphate dehydrogenase, gene pdxB (Avin_29870), UniProt C1DM66, EC 1.1.1.290
  4-phospho-D-erythronate + NAD(+) = (R)-3-hydroxy-2-oxo-4-phosphooxybutanoate + NADH + H(+) [RHEA:18829]
  Location: Cytoplasm
  Evidence for the pathway: by sequence model
Step 3 of 5: Phosphoserine aminotransferase, gene serC (Avin_15820), UniProt C1DRQ9, EC 2.6.1.52
  O-phospho-L-serine + 2-oxoglutarate = 3-phosphooxypyruvate + L-glutamate [RHEA:14329]
  4-(phosphooxy)-L-threonine + 2-oxoglutarate = (R)-3-hydroxy-2-oxo-4-phosphooxybutanoate + L-glutamate [RHEA:16573]
  Cofactors: pyridoxal 5'-phosphate
  Location: Cytoplasm
  Function: Catalyzes the reversible conversion of 3-phosphohydroxypyruvate to phosphoserine and of 3-hydroxy-2-oxo-4-phosphonooxybutanoate to phosphohydroxythreonine.
  Evidence for the pathway: by sequence model
Step 5 of 5: Pyridoxine 5'-phosphate synthase, gene pdxJ (Avin_13830), UniProt C1DQS7, EC 2.6.99.2
  3-amino-2-oxopropyl phosphate + 1-deoxy-D-xylulose 5-phosphate = pyridoxine 5'-phosphate + phosphate + 2 H2O + H(+) [RHEA:15265]
  Location: Cytoplasm
  Function: Catalyzes the complicated ring closure reaction between the two acyclic compounds 1-deoxy-D-xylulose-5-phosphate (DXP) and 3-amino-2-oxopropyl phosphate (1-amino-acetone-3-phosphate or AAP) to form pyridoxine 5'-phosphate (PNP) and inorganic phosphate.
  Evidence for the pathway: by sequence model

Pathway: pyridoxine 5'-phosphate biosynthesis (cofactor biosynthesis) in Azotobacter vinelandii (strain DJ / ATCC BAA-1303).
